References for The Reticulon (Reticulon) Family (TC 8.A.102)

Brooks, R.L., C.S. Mistry, and A.M. Dixon. (2021). Curvature sensing amphipathic helix in the C-terminus of RTNLB13 is conserved in all endoplasmic reticulum shaping reticulons in Arabidopsis thaliana. Sci Rep 11: 6326.
Chow, M., M. Sklepari, L. Frigerio, and A.M. Dixon. (2018). Bacterial expression, purification and biophysical characterization of the smallest plant reticulon isoform, RTNLB13. Protein Expr Purif 152: 31-39. [Epub: Ahead of Print]
Hu, J. and T.A. Rapoport. (2016). Fusion of the endoplasmic reticulum by membrane-bound GTPases. Semin Cell Dev Biol 60: 105-111.
Knox, K., P. Wang, V. Kriechbaumer, J. Tilsner, L. Frigerio, I. Sparkes, C. Hawes, and K. Oparka. (2015). Putting the Squeeze on Plasmodesmata: A Role for Reticulons in Primary Plasmodesmata Formation. Plant Physiol. 168: 1563-1572.
Lee, H.Y., C.H. Bowen, G.V. Popescu, H.G. Kang, N. Kato, S. Ma, S. Dinesh-Kumar, M. Snyder, and S.C. Popescu. (2011). Arabidopsis RTNLB1 and RTNLB2 Reticulon-like proteins regulate intracellular trafficking and activity of the FLS2 immune receptor. Plant Cell 23: 3374-3391.
Mallmann, R., K. Ondacova, L. Moravcikova, B. Jurkovicova-Tarabova, M. Pavlovicova, L. Lichvarova, V. Kominkova, N. Klugbauer, and L. Lacinova. (2019). Four novel interaction partners demonstrate diverse modulatory effects on voltage-gated Ca2.2 Ca channels. Pflugers Arch. [Epub: Ahead of Print]
Mast, F.D., A. Jamakhandi, R.A. Saleem, D.J. Dilworth, R.S. Rogers, R.A. Rachubinski, and J.D. Aitchison. (2016). Peroxins Pex30 and Pex29 Dynamically Associate with Reticulons to Regulate Peroxisome Biogenesis from the Endoplasmic Reticulum. J. Biol. Chem. 291: 15408-15427.
Wan, Q., E. Kuang, W. Dong, S. Zhou, H. Xu, Y. Qi, and Y. Liu. (2007). Reticulon 3 mediates Bcl-2 accumulation in mitochondria in response to endoplasmic reticulum stress. Apoptosis 12: 319-328.
Yang, Y. and D.J. Klionsky. (2020). A novel reticulophagy receptor, Epr1: a bridge between the phagophore protein Atg8 and ER transmembrane VAP proteins. Autophagy 1-2. [Epub: Ahead of Print]